Regulon: PyrR regulon
Species: Clostridium acetobutylicum ATCC 824
Database: RegPrecise 3
Biological process: Pyrimidine metabolism
Effector: PyrR
Regulator family: RF00515
Regulog: PyrR - Clostridiaceae
Regulator type: RNA regulatory element
Size: 8 genes in 3 operons
Method: comparative genomics reconstruction; positions are relative to the first gene's start codon

Regulated operons:
- pyrP. Element: GAGGTACTTTTAATA... at -47 (score 35.9). Genes: pyrP (CAC2112): Uracil permease.
- carA-carB. Element: ATATACCTTTAATGA... at -422 (score 46.9). Genes: carA (CAC2645): Carbamoyl-phosphate synthase small chain (EC 6.3.5.5); carB (CAC2644): Carbamoyl-phosphate synthase large chain (EC 6.3.5.5).
- pyrB-pyrI-pyrF-pyrK-pyrD. Element: ATAAACCTTTAATTA... at -150 (score 50.4). Genes: pyrB (CAC2654): Aspartate carbamoyltransferase (EC 2.1.3.2); pyrI (CAC2653): Aspartate carbamoyltransferase regulatory chain (PyrI); pyrF (CAC2652): Orotidine 5'-phosphate decarboxylase (EC 4.1.1.23); pyrK (CAC2651): Dihydroorotate dehydrogenase electron transfer subunit (EC 1.3.3.1); pyrD (CAC2650): Dihydroorotate dehydrogenase, catalytic subunit (EC 1.3.3.1).
